uroporphyrinogen III(8-) (Homo sapiens): relations recorded in Recon X
Pathway Commons derived these pairs by rule from the database's reactions. Any PMIDs belong to those reactions, and may not test the pair.

uroporphyrinogen III(8-) is produced from preuroporphyrinogen(8-) [PMID 3174619, 3805019, 7592565]; uroporphyrin I [PMID 11281297]; uroporphyrin III [PMID 11281297].
uroporphyrinogen III(8-) is used to produce coproporphyrinogen III(4-) [PMID 3015909, 6822570, 8644733, 9564029]; uroporphyrin I [PMID 11281297]; uroporphyrin III [PMID 11281297].